Antifungal biosynthesis: steps and enzymes across species

Class: Antifungal biosynthesis. Curated in 7 organisms.

Members:
- Pyochelin synthase PchD (EC 6.2.1.61), 2 proteins: salicylate + holo-[ACP] + ATP = salicyl-[ACP] + AMP + diphosphate
- Pyochelin synthetase PchE (EC 6.2.1.69), 2 proteins: holo-[peptidyl-carrier protein] + L-cysteine + ATP = L-cysteinyl-[peptidyl-carrier protein] + AMP + diphosphate
- Nonribosomal peptide synthetase ecdA (EC 6.3.2.-), 1 protein
- 2-oxoglutarate-dependent dioxygenase ecdG (EC 1.14.-.-), 1 protein
- Cytochrome P450 monooxygenase ecdH (EC 1.-.-.-), 1 protein
- Fatty-acyl-AMP ligase ecdI (EC 6.2.1.-), 1 protein
- 2-oxoglutarate-dependent dioxygenase ecdK (EC 1.14.-.-), 1 protein
- Isopropyl malate synthase htyA (EC 2.3.3.13), 1 protein: 3-methyl-2-oxobutanoate + acetyl-CoA + H2O = (2S)-2-isopropylmalate + CoA + H(+)
- Transaminase htyB (EC 2.6.1.-), 1 protein
- Isopropyl malate dehydrogenase htyC (EC 1.1.1.85), 1 protein: (2R,3S)-3-isopropylmalate + NAD(+) = 4-methyl-2-oxopentanoate + CO2 + NADH
- Aconitase htyD (EC 4.2.1.-), 1 protein
- 2-oxoglutarate-dependent dioxygenase htyE (EC 1.14.-.-), 1 protein
- Cytochrome P450 monooxygenase htyF (EC 1.-.-.-), 1 protein
- 2-oxoglutarate-dependent dioxygenase frbA (EC 1.14.-.-), 1 protein
- Highly reducing polyketide synthase frbB (EC 2.3.1.-), 1 protein
- Acyl-CoA ligase frbB (EC 6.2.1.-), 1 protein
- Thioesterase frbD (EC 3.1.-.-), 1 protein
- Thioesterase frbE (EC 3.1.-.-), 1 protein
- 2-oxoglutarate-dependent dioxygenase frbH (EC 1.14.-.-), 1 protein
- FR901469 synthetase (EC 6.3.2.-), 1 protein
- 2-oxoglutarate-dependent dioxygenase frbJ (EC 1.14.-.-), 1 protein
- Nonribosomal peptide synthetase (EC 6.3.2.-), 1 protein
- O-methyltransferase (EC 2.1.1.-), 1 protein
- FAD-dependent monooxygenase (EC 1.-.-.-), 1 protein
- Terpene cyclase (EC 5.4.99.-), 1 protein
- Highly reducing polyketide synthase (EC 1.-.-.-, 2.3.1.-), 1 protein
- FAD-dependent monooxygenase resA (EC 1.-.-.-), 1 protein
- Nonribosomal peptide synthetase resC (EC 6.3.2.-), 1 protein: restrictinol + glycine + H(+) = restricticin + H2O
- Trans-enoyl reductase resD (EC 1.-.-.-), 1 protein
- O-methyltransferase resE (EC 2.1.1.-), 1 protein: desmethylrestrictinol + S-adenosyl-L-methionine = restrictinol + S-adenosyl-L-homocysteine + H(+)
- Terpene cyclase resF (EC 5.4.99.-), 1 protein
- Short chain dehydrogenase resG (EC 1.1.1.-), 1 protein
- Highly reducing polyketide synthase resH (EC 1.-.-.-, 2.3.1.-), 1 protein
- O-methyltransferase rstn1 (EC 2.1.1.-), 1 protein: desmethylrestrictinol + S-adenosyl-L-methionine = restrictinol + S-adenosyl-L-homocysteine + H(+)
- Highly reducing polyketide synthase rstn3 (EC 1.-.-.-, 2.3.1.-), 1 protein
- Short chain dehydrogenase rstn4 (EC 1.1.1.-), 1 protein
- Terpene cyclase rstn5 (EC 5.4.99.-), 1 protein
- FAD-dependent monooxygenase rstn6 (EC 1.-.-.-), 1 protein
- Trans-enoyl reductase rstn7 (EC 1.-.-.-), 1 protein
- Nonribosomal peptide synthetase rstn8 (EC 6.3.2.-), 1 protein: restrictinol + glycine + H(+) = restricticin + H2O
